Events in order:
1. Molecular initiating event: Increase, Sulfonylurea receptor binding [molecular level]
2. Key event: Increase, Cell membrane depolarization [cellular level]
3. Key event: Increase, Opening of voltage-dependent calcium channel [cellular level]
4. Key event: Decrease, Cuticular chitin content [tissue level]
5. Key event: Increase, Premature molting [individual level]
6. Adverse outcome: Increase, Mortality [individual level]

Causal links:
- Increase, Sulfonylurea receptor binding leads to Increase, Cell membrane depolarization (adjacent, evidence low, quantitative understanding low)
- Increase, Cell membrane depolarization leads to Increase, Opening of voltage-dependent calcium channel (adjacent, evidence low, quantitative understanding low)
- Increase, Opening of voltage-dependent calcium channel leads to Decrease, Cuticular chitin content (adjacent, evidence low, quantitative understanding low)
- Decrease, Cuticular chitin content leads to Increase, Premature molting (adjacent, evidence moderate, quantitative understanding moderate)
- Increase, Premature molting leads to Increase, Mortality (adjacent, evidence high, quantitative understanding high)

Name: Sulfonylureareceptor binding leading to mortality
Adverse outcome pathway 361, AOP-Wiki. Short name: SUR binding leading to mortality
OECD status: Under Development

Regulatory relevance (Increase, Mortality):
The Adverse Outcome is highly significant from a regulatory point of view. It is employed as regulatory endpoint in most studies assessing the toxicity of stressors.